MNXR143270: Ethanolamine phosphotransferase

Reaction: 50 CMP + Phosphatidylethanolamine (ecoli) = 50 CDP-ethanolamine + 1,2-Diacylglycerol (E.coli)
Not balanced or not checked.
Compounds:
- CMP (MNXM1103302; chebi:60377), C9H12N3O8P, charge -2, SMILES NC1=NC(=O)N([C@@H]2O[C@H](COP(=O)([O-])[O-])[C@@H](O)[C@H]2O)C=C1
- Phosphatidylethanolamine (ecoli) (MNXM91271; biggM:pe_EC)
- CDP-ethanolamine (MNXM1103456; chebi:57876), C11H19N4O11P2, charge -1, SMILES NC1=NC(=O)N([C@@H]2O[C@H](COP(=O)([O-])OP(=O)([O-])OCC[NH3+])[C@@H](O)[C@H]2O)C=C1
- 1,2-Diacylglycerol (E.coli) (MNXM90584; biggM:12dgr_EC)
EC numbers: 2.7.8.1 (ethanolaminephosphotransferase)

The same reaction in each source database:
- BiGG PEPT_EC (Ethanolamine phosphotransferase): CDPethanolamine C11H19N4O11P2 + 0.02 1,2-Diacylglycerol  (E.coli) = CMP C9H12N3O8P + H+ + 0.02 Phosphatidylethanolamine (ecoli)
